A biochemical reaction

[Equation]
2 2',3,4,4',6'-Peptahydroxychalcone 4'-O-glucoside + Oxygen <=> 2 Aureusidin 6-O-glucoside + 2 H2O

[Compounds]
  H2O (C00001, H2O)
  Oxygen (C00007, O2)
  2',3,4,4',6'-Peptahydroxychalcone 4'-O-glucoside (C16408, C21H22O11)
  Aureusidin 6-O-glucoside (C16409, C21H20O11)

[Substrate-product pairs]
  2',3,4,4',6'-Peptahydroxychalcone 4'-O-glucoside / Aureusidin 6-O-glucoside (RC02019)

[Pathways]
  Flavonoid biosynthesis (map00941)
  Biosynthesis of secondary metabolites (map01110)

Name of this reaction: 2',3,4,4',6'-peptahydroxychalcone 4'-O-glucoside:oxygen oxidoreductase
KEGG reaction R08010

[Enzymes]
  aureusidin synthase (EC 1.21.3.6)

[Orthologs]
  aureusidin synthase (AS1, K13079)

[Cross-references]
  RHEA: 34198
